Complex: CTBP1-ESR1-LCOR-RBBP8 complex
Species: Homo sapiens
Database: CORUM
Description: Formation of the CTBP1-ESR1-LCOR-RBBP8 complex is ligand-dependent.
Synonyms: CTBP-ESR1-LCOR-CTIP complex
Functions: nucleus; regulation of DNA-templated transcription; response to estradiol; cellular response to hormone stimulus
Drugs: Using luciferase reporter gene experiments in MCF-7 cells, it was shown that estradiol increases the activity of the CTBP1-ESR1-LCOR-RBBP8 complex (PMID: 19744932). However, LCOR elicits distinct and gene-specific effects on estrogen target gene regulation.
Cell line: MCF-7 cells
Purification: chromatin immunoprecipitation assay; fluorescence microscopy
Reference: PMID 19744932

Subunits (4):
- ESR1 (estrogen receptor 1): Estrogen receptor
- RBBP8 (RB binding protein 8, endonuclease): DNA endonuclease RBBP8
- LCOR (ligand dependent nuclear receptor corepressor): Ligand-dependent corepressor
- CTBP1 (C-terminal binding protein 1): C-terminal-binding protein 1
